Pathway: CTP biosynthesis via de novo pathway
Organism: Sulfolobus acidocaldarius (strain ATCC 33909 / DSM 639 / JCM 8929 / NBRC 15157 / NCIMB 11770)

Class: Pyrimidine metabolism

Sub-pathway: UDP from UMP (UMPK route)
Step 1 of 1: Uridylate kinase, gene pyrH (Saci_1306), UniProt Q4J986, EC 2.7.4.22
  UMP + ATP = UDP + ADP [RHEA:24400]
  Regulation: Inhibited by UTP.
  Location: Cytoplasm
  Function: Catalyzes the reversible phosphorylation of UMP to UDP.
  Evidence for the pathway: by sequence model

Sub-pathway: CTP from UDP
Step 2 of 2: CTP synthase, gene pyrG (Saci_0801), UniProt Q4JAK8, EC 6.3.4.2
  UTP + L-glutamine + ATP + H2O = CTP + L-glutamate + ADP + phosphate + 2 H(+) [RHEA:26426]
  L-glutamine + H2O = L-glutamate + NH4(+) [RHEA:15889]
  UTP + NH4(+) + ATP = CTP + ADP + phosphate + 2 H(+) [RHEA:16597]
  Regulation: Allosterically activated by GTP, when glutamine is the substrate; GTP has no effect on the reaction when ammonia is the substrate. The allosteric effector GTP functions by stabilizing the protein conformation that binds the tetrahedral intermediate(s) formed during glutamine hydrolysis. Inhibited by the product CTP, via allosteric rather than competitive inhibition.
  Function: Catalyzes the ATP-dependent amination of UTP to CTP with either L-glutamine or ammonia as the source of nitrogen. Regulates intracellular CTP levels through interactions with the four ribonucleotide triphosphates.
  Evidence for the pathway: by sequence model
